Curated chemical-gene interactions, Comparative Toxicogenomics Database
Organism: Mus musculus

The compound results in increased expression of mRNA:
- Ptgs2 (PMID 17963957)

Interactions in context:
- the compound promotes the reaction [Lipopolysaccharides results in increased expression of PTGS2 mRNA] (PMID 17963957)
- Lipopolysaccharides promotes the reaction [the compound results in increased expression of PTGS2 mRNA] (PMID 17963957)

Compound: epoxy resin AH-26 (MeSH C028044)
